2',3'-cyclic-nucleotide 3'-phosphodiesterase
Rhea reaction RHEA:37191

Enzyme classification: EC 3.1.4.37, 2',3'-cyclic-nucleotide 3'-phosphodiesterase
Equation: 2',3'-cyclophospho-AMP + H2O = adenosine 2'-phosphate + H(+)
Left side:
- 2',3'-cyclophospho-AMP [2',3'-cyclic AMP(1−)]: CHEBI:60879; formula C10H11N5O6P, charge -1; SMILES Nc1ncnc2c1ncn2[C@@H]1O[C@H](CO)[C@H]2OP(=O)([O-])O[C@H]21
- H2O [water]: CHEBI:15377; formula H2O, charge 0; SMILES O
Right side:
- adenosine 2'-phosphate [adenosine 2'-phosphate(2−)]: CHEBI:77740; formula C10H12N5O7P, charge -2; SMILES Nc1ncnc2c1ncn2[C@@H]1O[C@H](CO)[C@@H](O)[C@H]1OP(=O)([O-])[O-]
- H(+) [hydron]: CHEBI:15378; formula H, charge 1; SMILES [H+]
Reaction SMILES (left to right): NC1=NC=NC2=C1N=CN2[C@@H]1O[C@H](CO)[C@H]2OP(=O)([O-])O[C@H]21.[H]O[H]>>NC1=C2\N=CN([C@@H]3O[C@H](CO)[C@@H](O)[C@H]3OP(=O)([O-])[O-])\C2=N\C=N\1.[H+]
Status: approved, chemically balanced.
Gene Ontology function: GO:0004113 2',3'-cyclic-nucleotide 3'-phosphodiesterase activity
Cross-references: MetaCyc RXN-12057
Specific form of: a nucleoside 2',3'-cyclic phosphate + H2O = a nucleoside 2'-phosphate + H(+) (RHEA:14489)

Enzymes curated in Swiss-Prot (8 proteins, 8 organisms):
- Arabidopsis thaliana (Mouse-ear cress): At4g18930, Cyclic phosphodiesterase (O04147; physiological direction left-to-right; experimental; PMID:9148938)
- Mus musculus (Mouse): Cnp, Myelin protein CNP (P16330; physiological direction left-to-right; experimental; PMID:23922219)
- Mycobacterium tuberculosis (strain ATCC 25618 / H37Rv): Rv0805, cAMP/cGMP dual specificity phosphodiesterase Rv0805 (P9WP65; experimental; PMID:18757371)
- Saccharomyces cerevisiae (strain ATCC 204508 / S288c) (Baker's yeast): CPD1, 2',3'-cyclic-nucleotide 3'-phosphodiesterase (P53314; physiological direction left-to-right; experimental; PMID:10734185, PMID:7929175)
- Bos taurus (Bovine): CNP, Myelin protein CNP (P06623; physiological direction left-to-right; curator inference; PMID:6272743)
- Homo sapiens (Human): CNP, Myelin protein CNP (P09543; physiological direction left-to-right; by similarity)
- Pongo abelii (Sumatran orangutan) (Pongo pygmaeus abelii): CNP, Myelin protein CNP (Q5RFD0; physiological direction left-to-right; by similarity)
- Rattus norvegicus (Rat): Cnp, Myelin protein CNP (P13233; physiological direction left-to-right; by similarity)

Literature: PMID:10734185, PMID:15210699
